Curated chemical-gene interactions, Comparative Toxicogenomics Database
Organism: Mus musculus

The compound results in increased expression of protein:
- Lamp1 (PMID 32861759)

The compound results in decreased activity of protein:
- Mtor (PMID 32512069)

Interactions in context:
- the compound inhibits the reaction [perfluorooctane sulfonic acid results in decreased expression of ACTN2 protein] (PMID 32861759)
- the compound inhibits the reaction [cupric chloride results in decreased uptake of and results in decreased degradation of APP protein modified form] (PMID 32512069)
- the compound inhibits the reaction [cupric chloride results in decreased expression of CTSB mRNA] (PMID 32512069)
- the compound inhibits the reaction [cupric chloride results in decreased expression of CTSB protein] (PMID 32512069)
- the compound inhibits the reaction [cupric chloride results in decreased expression of CTSD mRNA] (PMID 32512069)
- the compound inhibits the reaction [cupric chloride results in decreased expression of HEXA mRNA] (PMID 32512069)
- the compound inhibits the reaction [cupric chloride results in decreased expression of LAMP1 mRNA] (PMID 32512069)
- the compound inhibits the reaction [cupric chloride results in decreased expression of LAMP1 protein] (PMID 32512069)
- the compound inhibits the reaction [cupric chloride results in decreased expression of LAMP2 mRNA] (PMID 32512069)
- the compound inhibits the reaction [perfluorooctane sulfonic acid results in decreased expression of LAMP2 protein] (PMID 32861759)
- the compound promotes the reaction [cupric chloride results in increased expression of MAP1LC3B protein modified form] (PMID 32512069)
- the compound inhibits the reaction [cupric chloride results in increased expression of SQSTM1 protein] (PMID 32512069)
- the compound inhibits the reaction [perfluorooctane sulfonic acid results in decreased degradation of SQSTM1 protein] (PMID 32861759)
- the compound inhibits the reaction [cupric chloride results in decreased expression of TFEB protein] (PMID 32512069)

Effects on cell and tissue processes:
- the compound inhibits the reaction [cupric chloride results in decreased autophagosome-lysosome fusion], in Microglia, Cell Line, Transformed (PMID 32512069)
- the compound inhibits the reaction [perfluorooctane sulfonic acid results in increased lysosomal lumen pH elevation], in Mouse Embryonic Stem Cells, Myocytes, Cardiac (PMID 32861759)
- the compound inhibits the reaction [perfluorooctane sulfonic acid results in increased negative regulation of ATP biosynthetic process], in Mouse Embryonic Stem Cells, Myocytes, Cardiac (PMID 32861759)
- the compound inhibits the reaction [perfluorooctane sulfonic acid results in increased negative regulation of cardiac muscle cell differentiation], in Mouse Embryonic Stem Cells, Myocytes, Cardiac (PMID 32861759)
- the compound promotes the reaction [MTOR protein results in increased positive regulation of autophagy], in Mouse Embryonic Stem Cells, Myocytes, Cardiac (PMID 32861759)
- the compound results in increased positive regulation of lysosome organization, in Mouse Embryonic Stem Cells, Myocytes, Cardiac (PMID 32861759)
- the compound results in decreased smoothened signaling pathway, in 3T3 Cells (PMID 31652400)

Compound: PP242 (MeSH C572919)
